Ortholog: beta-carotene 15,15'-dioxygenase
KEGG ortholog K00515
Symbol: BCMO1, BCDO1
EC: 1.13.11.63

Reactions catalysed
beta-Carotene + Oxygen <=> 2 Retinal (R00032)
beta-Carotene + Oxygen + Reduced acceptor <=> beta-Carotene-15,15'-epoxide + H2O + Acceptor (R10083)
15,15'-Dihydroxy-beta-carotene + Acceptor <=> 2 Retinal + Reduced acceptor (R10085)
beta-Carotene-15,15'-epoxide + H2O <=> 15,15'-Dihydroxy-beta-carotene (R10084)

Pathways
Retinol metabolism (map00830)
Metabolic pathways (map01100)
Biosynthesis of cofactors (map01240)

Diseases
Hypercarotenemia and vitamin A deficiency (H01266)

Functional classification
Enzymes > 1. Oxidoreductases > 1.13  Acting on single donors with incorporation of molecular oxygen (oxygenases) > 1.13.11  With incorporation of two atoms of oxygen > 1.13.11.63  beta-carotene 15,15'-dioxygenase

Genes in model organisms
Homo sapiens (human): BCO1
Mus musculus (house mouse): Bco1
Rattus norvegicus (rat): Bco1
Danio rerio (zebrafish): bco1l, bco1

Cross-references
GO: 0003834

References
dela Sena C et al. The human enzyme that converts dietary provitamin A carotenoids to vitamin A is a dioxygenase. J Biol Chem 289:13661-6 (2014) doi:10.1074/jbc.M114.557710
